Metabolic pathway for S‐warfarin
A physiologically‐based pharmacokinetic/pharmacodynamic modeling approach for drug–drug‐gene interaction evaluation of S‐warfarin with fluconazole. Kuo Geng, et al. CPT Pharmacometrics Syst Pharmacol. 2024 May;13(5). PMC11098157, F1

Metabolic pathway for S‐warfarin. CBR1, Carbonyl Reductase 1; CYP, cytochrome P450; UGT UDP‐glucuronosyltransferases

Possible Homo sapiens genes, matched automatically to the figure's text: CYP2C9, UGT1A1, CYP3A4, CBR1
